(R)-pantothenate biosynthesis in Yersinia pseudotuberculosis serotype O:1b (strain IP 31758)

Class: Cofactor biosynthesis

Sub-pathway: (R)-pantoate from 3-methyl-2-oxobutanoate
Step 1 of 2: 3-methyl-2-oxobutanoate hydroxymethyltransferase, gene panB (YpsIP31758_3343), UniProt A7FM22, EC 2.1.2.11
  (6R)-5,10-methylene-5,6,7,8-tetrahydrofolate + 3-methyl-2-oxobutanoate + H2O = 2-dehydropantoate + (6S)-5,6,7,8-tetrahydrofolate [RHEA:11824]
  Cofactors: Mg(2+)
  Location: Cytoplasm
  Evidence for the pathway: by sequence model

Sub-pathway: beta-alanine from L-aspartate
Step 1 of 1: Aspartate 1-decarboxylase, gene panD (YpsIP31758_3345), UniProt A7FM24, EC 4.1.1.11
  L-aspartate + H(+) = beta-alanine + CO2 [RHEA:19497]
  Cofactors: pyruvate
  Location: Cytoplasm
  Evidence for the pathway: by sequence model

Sub-pathway: (R)-pantothenate from (R)-pantoate and beta-alanine
Step 1 of 1: Pantothenate synthetase, gene panC (YpsIP31758_3344), UniProt A7FM23, EC 6.3.2.1
  (R)-pantoate + beta-alanine + ATP = (R)-pantothenate + AMP + diphosphate + H(+) [RHEA:10912]
  Location: Cytoplasm
  Function: Catalyzes the condensation of pantoate with beta-alanine in an ATP-dependent reaction via a pantoyl-adenylate intermediate.
  Evidence for the pathway: by sequence model
